MNXR129775: reaction in the MetaNetX namespace

Reaction: L-2'-Deoxycarbocyclic guanosine + ATP = L-2'-Deoxycarbocyclic guanosine 5'-phosphate + ADP
Not balanced or not checked.
Compounds:
- L-2'-Deoxycarbocyclic guanosine (MNXM168058; sabiorkM:25438)
- ATP (MNXM3; chebi:30616), C10H12N5O13P3, charge -4, SMILES NC1=NC=NC2=C1N=CN2[C@@H]1O[C@H](COP(=O)([O-])OP(=O)([O-])OP(=O)([O-])[O-])[C@@H](O)[C@H]1O
- L-2'-Deoxycarbocyclic guanosine 5'-phosphate (MNXM168059; sabiorkM:25461)
- ADP (MNXM40333; chebi:456216), C10H12N5O10P2, charge -3, SMILES NC1=NC=NC2=C1N=CN2[C@@H]1O[C@H](COP(=O)([O-])OP(=O)([O-])[O-])[C@@H](O)[C@H]1O
EC numbers: 2.7.1.113 (deoxyguanosine kinase); 2.7.1.74 (deoxycytidine kinase); 3.1.3.5 (5'-nucleotidase)

The same reaction in each source database:
- SABIO-RK 10500: ATP + L-2'-Deoxycarbocyclic guanosine = ADP + L-2'-Deoxycarbocyclic guanosine 5'-phosphate
